Pathway figure: Two branches of Snl1 and Sho1 which are responsible for the activation of the S
Paper: Putative Membrane Receptors Contribute to Activation and Efficient Signaling of Mitogen-Activated Protein Kinase Cascades during Adaptation of Aspergillus fumigatus to Different Stressors and Carbon Sources. Lilian Pereira Silva, et al. mSphere. 2020 Sep-Oct;5(5):e00818-20. PMC7494837, FIG 1
Candidate Homo sapiens genes, from OCR of the figure and alias matching: CDC42, STK24, BUB1B, MAP2K3, MAP2K6, MAP2K7, MAP2K5, MAP2K4, MAPK14, MAPK3, MAPK8, MAPK11, MAPK13, MAPK12, MAPK1, MAPK9, MAPK10, MAPKAP1

Caption: The two branches of Snl1 and Sho1 which are responsible for the activation of the S. cerevisiae high-osmolarity glycerol (HOG) pathway. (Adapted from reference ).
